Levamisole
Homo sapiens, Comparative Toxicogenomics Database, MeSH D007978

Levamisole results in decreased expression of protein:
- BCL2, NOS3, RB1, TP53 (PMID 11139434)
- TNF (PMID 17397355)

Levamisole results in decreased expression of mRNA:
- CLU, EDN1, TP53 (PMID 11139434)

Levamisole results in increased expression of protein:
- BAK1 (PMID 11139434)

Interactions in context:
- Levamisole inhibits the reaction [beta-glycerophosphoric acid results in increased activity of ALPL protein] (PMID 18500657)
- Levamisole inhibits the reaction [beta-glycerophosphoric acid results in increased expression of ALPL mRNA] (PMID 18500657)
- DCC protein results in increased susceptibility to [Fluorouracil co-treated with Levamisole] (PMID 15148649)
- Levamisole inhibits the reaction [beta-glycerophosphoric acid results in increased activity of ENPP1 protein] (PMID 18500657)
- Levamisole inhibits the reaction [beta-glycerophosphoric acid results in increased expression of ENPP1 mRNA] (PMID 18500657)
- Levamisole inhibits the reaction [beta-glycerophosphoric acid results in increased expression of PHEX mRNA] (PMID 18500657)
- Levamisole inhibits the reaction [Lipopolysaccharides results in increased expression of PTGS2 mRNA] (PMID 15047127)
- Levamisole inhibits the reaction [Lipopolysaccharides results in increased expression of PTGS2 protein] (PMID 15047127)
- Acetylcysteine inhibits the reaction [Levamisole results in decreased expression of RB1 protein] (PMID 11139434)
- Glutathione inhibits the reaction [Levamisole results in decreased expression of RB1 protein] (PMID 11139434)
- Levamisole inhibits the reaction [Lipopolysaccharides affects the localization of and results in increased activity of RELA protein] (PMID 15047127)

Effects on cell and tissue processes:
- Acetylcysteine inhibits the reaction [Levamisole results in increased apoptotic process], in Endothelial Cells, Cells, Cultured (PMID 11139434)
- Glutathione inhibits the reaction [Levamisole results in increased apoptotic process], in Endothelial Cells, Cells, Cultured (PMID 11139434)
- Levamisole inhibits the reaction [Glyburide results in increased apoptotic process], in Hep G2 Cells (PMID 10441486)
- Levamisole results in increased apoptotic process, in Umbilical Veins, Endothelial Cells, Cells, Cultured (PMID 11139434)
- Levamisole results in increased apoptotic process, in Uterus, Endothelial Cells, Cells, Cultured (PMID 11139434)
- Levamisole inhibits the reaction [Glyburide results in increased calcium-mediated signaling], in Hep G2 Cells (PMID 10441486)
- Levamisole results in decreased cell differentiation, in Umbilical Veins, Endothelial Cells, Cells, Cultured (PMID 16643188)
- Levamisole results in decreased cell population proliferation, in Umbilical Veins, Endothelial Cells, Cells, Cultured (PMID 11139434)
- Levamisole results in increased leukocyte chemotaxis, in Neutrophils (PMID 213494)
